Overwhelmed, Mitochondrial DNA repair mechanisms
Key event 664, AOP-Wiki

Level of organisation: Cellular
Cell type: eukaryotic cell
Component: process DNA repair (GO:0006281), object Mitochondrial deoxyribonucleic acid (FMA:67199), action abnormal
Upstream events: Increase, Mitochondrial dysfunction
Downstream events: Accumulation, Damaged mitochondrial DNA

Part of:
- Nicotinic acetylcholine receptor activation contributes to accumulation of damaged mitochondrial DNA and leads to colony loss/failure (AOP 80, as key event)